Organism: Homo sapiens
Source: UniProt keyword, keyword

Members (78):
CHRNA1, CHRNA10, CHRNA2, CHRNA3, CHRNA4, CHRNA5, CHRNA6, CHRNA7, CHRNA9, CHRNB1, CHRNB2, CHRNB3, CHRNB4, CHRND, CHRNE, CHRNG, CNGA1, CNGA2, CNGA3, CNGA4, CNGB1, CNGB3, GABRA1, GABRA2, GABRA3, GABRA4, GABRA5, GABRA6, GABRB1, GABRB2, GABRB3, GLRA1, GLRA2, GLRA3, GLRB, GRIA1, GRIA2, GRIA3, GRIA4, GRID1, GRID2, GRIK1, GRIK2, GRIK3, GRIK4, GRIK5, GRIN1, GRIN2A, GRIN2B, GRIN2C
GRIN2D, GRIN3A, GRIN3B, HCN1, HCN2, HCN3, HCN4, HTR3A, HTR3B, HTR3C, HTR3D, HTR3E, ITPR1, ITPR2, ITPR3, P2RX1, P2RX2, P2RX3, P2RX4, P2RX5, P2RX6, P2RX7, RYR1, RYR2, RYR3, TRPM1, TRPM5, ZACN

Category: Ligand-gated ion channel